Fatty acid beta-oxidation in Escherichia coli (strain SMS-3-5 / SECEC)

Class: Lipid metabolism

Member: Fatty acid oxidation complex subunit alpha, gene fadB (EcSMS35_4227), UniProt B1LM32, EC 4.2.1.17, 5.1.2.3, 5.3.3.8, 1.1.1.35
  a (3S)-3-hydroxyacyl-CoA + NAD(+) = a 3-oxoacyl-CoA + NADH + H(+) [RHEA:22432]
  a (3S)-3-hydroxyacyl-CoA = a (2E)-enoyl-CoA + H2O [RHEA:16105]
  a 4-saturated-(3S)-3-hydroxyacyl-CoA = a (3E)-enoyl-CoA + H2O [RHEA:20724]
  (3S)-3-hydroxybutanoyl-CoA = (3R)-3-hydroxybutanoyl-CoA [RHEA:21760]
  a (3Z)-enoyl-CoA = a 4-saturated (2E)-enoyl-CoA [RHEA:45900]
  a (3E)-enoyl-CoA = a 4-saturated (2E)-enoyl-CoA [RHEA:45228]
  Evidence for the pathway: by sequence model
Member: 3-ketoacyl-CoA thiolase, gene fadI (EcSMS35_2501), UniProt B1LME8, EC 2.3.1.16
  an acyl-CoA + acetyl-CoA = a 3-oxoacyl-CoA + CoA [RHEA:21564]
  Location: Cytoplasm
  Function: Catalyzes the final step of fatty acid oxidation in which acetyl-CoA is released and the CoA ester of a fatty acid two carbons shorter is formed.
  Evidence for the pathway: by sequence model
Member: Fatty acid oxidation complex subunit alpha, gene fadJ (EcSMS35_2500), UniProt B1LME7, EC 4.2.1.17, 5.1.2.3, 1.1.1.35
  a (3S)-3-hydroxyacyl-CoA = a (2E)-enoyl-CoA + H2O [RHEA:16105]
  a 4-saturated-(3S)-3-hydroxyacyl-CoA = a (3E)-enoyl-CoA + H2O [RHEA:20724]
  a (3S)-3-hydroxyacyl-CoA + NAD(+) = a 3-oxoacyl-CoA + NADH + H(+) [RHEA:22432]
  (3S)-3-hydroxybutanoyl-CoA = (3R)-3-hydroxybutanoyl-CoA [RHEA:21760]
  Location: Cytoplasm
  Evidence for the pathway: by sequence model
